Curated chemical-gene interactions, Comparative Toxicogenomics Database
Organism: Homo sapiens

The compound results in increased expression of protein:
- ATF4, DDIT3, HSPA5, TRIB3 (PMID 32397857)

The compound results in increased expression of mRNA:
- ATF4, DDIT3, TRIB3 (PMID 32397857)

The compound results in decreased activity of protein:
- DEGS1 (PMID 32397857)

The compound results in increased phosphorylation of protein:
- EIF2S1 (PMID 32397857)

The compound results in decreased phosphorylation of protein:
- RPS6 (PMID 32397857)

The compound results in increased splicing of mRNA:
- XBP1 (PMID 32397857)

Interactions in context:
- ATF4 protein affects the reaction [the compound results in increased expression of and results in increased lipidation of MAP1LC3B protein] (PMID 32397857)
- ATF4 protein affects the reaction [the compound results in increased expression of TRIB3 protein] (PMID 32397857)
- EIF2AK3 protein affects the reaction [the compound results in increased expression of ATF4 protein] (PMID 32397857)
- the compound results in increased expression of and results in increased lipidation of MAP1LC3B protein (PMID 32397857)
- [aloxistatin co-treated with pepstatin] promotes the reaction [the compound results in increased expression of and results in increased lipidation of MAP1LC3B protein] (PMID 32397857)
- bafilomycin A promotes the reaction [the compound results in increased expression of and results in increased lipidation of MAP1LC3B protein] (PMID 32397857)

Effects on cell and tissue processes:
- the compound results in decreased cell growth, in Pancreas, Cell Line, Tumor (PMID 32397857)
- the compound results in decreased cell growth, in A549 Cells (PMID 32397857)
- 4-phenylbutyric acid inhibits the reaction [the compound results in decreased cellular metabolic process], in A549 Cells (PMID 32397857)
- 4-phenylbutyric acid inhibits the reaction [the compound results in decreased cellular metabolic process], in Pancreas, Cell Line, Tumor (PMID 32397857)
- the compound results in decreased cellular metabolic process, in A549 Cells (PMID 32397857)
- the compound results in decreased cellular metabolic process, in Pancreas, Cell Line, Tumor (PMID 32397857)
- [the compound results in decreased cellular metabolic process] which results in increased expression of and results in increased lipidation of MAP1LC3B protein, in Pancreas, Cell Line, Tumor (PMID 32397857)
- [the compound results in decreased cellular metabolic process] which results in increased expression of and results in increased lipidation of MAP1LC3B protein, in A549 Cells (PMID 32397857)
- ATG5 protein affects the reaction [the compound results in decreased cellular metabolic process], in A549 Cells (PMID 32397857)
- ATG5 protein affects the reaction [the compound results in decreased cellular metabolic process], in Pancreas, Cell Line, Tumor (PMID 32397857)
- ATG5 protein affects the reaction [[the compound results in decreased cellular metabolic process] which results in increased expression of and results in increased lipidation of MAP1LC3B protein], in Pancreas, Cell Line, Tumor (PMID 32397857)
- ATG5 protein affects the reaction [[the compound results in decreased cellular metabolic process] which results in increased expression of and results in increased lipidation of MAP1LC3B protein], in A549 Cells (PMID 32397857)
- TRIB3 protein affects the reaction [the compound results in decreased cellular metabolic process], in A549 Cells (PMID 32397857)
- TRIB3 protein affects the reaction [the compound results in decreased cellular metabolic process], in Pancreas, Cell Line, Tumor (PMID 32397857)
- ursodoxicoltaurine inhibits the reaction [the compound results in decreased cellular metabolic process], in A549 Cells (PMID 32397857)
- ursodoxicoltaurine inhibits the reaction [the compound results in decreased cellular metabolic process], in Pancreas, Cell Line, Tumor (PMID 32397857)
- the compound affects ceramide metabolic process, in Endometrium, Cell Line, Tumor (PMID 32397857)
- the compound affects ceramide metabolic process, in Pancreas, Cell Line, Tumor (PMID 32397857)
- [the compound affects ceramide metabolic process] which results in increased abundance of Ceramides, in Pancreas, Cell Line, Tumor (PMID 32397857)
- [the compound affects ceramide metabolic process] which results in increased abundance of dihydroceramide, in Endometrium, Cell Line, Tumor (PMID 32397857)
- [the compound affects ceramide metabolic process] which results in increased abundance of dihydroceramide, in Pancreas, Cell Line, Tumor (PMID 32397857)
- the compound affects sphingomyelin metabolic process, in Pancreas, Cell Line, Tumor (PMID 32397857)
- [the compound affects sphingomyelin metabolic process] which results in increased abundance of Sphingomyelins analog, in Pancreas, Cell Line, Tumor (PMID 32397857)

Compound: ABTL0812 (MeSH C000719285)
